Organism: Mus musculus
Source: miRTarBase
Content: experimentally tested microRNA to target interactions; genes are those of the organism named

Weak evidence from HITS-CLIP聽, PMID 24038734 (1):
- Tnfrsf10b (tumor necrosis factor receptor superfamily, member 10b)

microRNA: hsa-miR-3661
